1-heptadecanoyl-2-(5Z,8Z,11Z,14Z-eicosatetraenoyl)-sn-glycero-3-phosphoethanolamine + H2O = 1-heptadecanoyl-sn-glycero-3-phosphoethanolamine + (5Z,8Z,11Z,14Z)-eicosatetraenoate + H(+)
Rhea reaction RHEA:44540

Left side:
- 1-heptadecanoyl-2-(5Z,8Z,11Z,14Z-eicosatetraenoyl)-sn-glycero-3-phosphoethanolamine [1-heptadecanoyl-2-arachidonoyl-sn-glycero-3-phosphoethanolamine zwitterion]: CHEBI:84489; formula C42H76NO8P, charge 0; SMILES CCCCC/C=C\C/C=C\C/C=C\C/C=C\CCCC(=O)O[C@H](COC(=O)CCCCCCCCCCCCCCCC)COP(=O)([O-])OCC[NH3+]
- H2O [water]: CHEBI:15377; formula H2O, charge 0; SMILES O
Right side:
- 1-heptadecanoyl-sn-glycero-3-phosphoethanolamine [1-heptadecanoyl-sn-glycero-3-phosphoethanolamine zwitterion]: CHEBI:84490; formula C22H46NO7P, charge 0; SMILES CCCCCCCCCCCCCCCCC(=O)OC[C@@H](O)COP(=O)([O-])OCC[NH3+]
- (5Z,8Z,11Z,14Z)-eicosatetraenoate [arachidonate]: CHEBI:32395; formula C20H31O2, charge -1; SMILES CCCCC/C=C\C/C=C\C/C=C\C/C=C\CCCC(=O)[O-]
- H(+) [hydron]: CHEBI:15378; formula H, charge 1; SMILES [H+]
Reaction SMILES (left to right): CCCCC/C=C\C/C=C\C/C=C\C/C=C\CCCC(=O)O[C@H](COC(=O)CCCCCCCCCCCCCCCC)COP(=O)([O-])OCC[NH3+].[H]O[H]>>CCCCCCCCCCCCCCCCC(=O)OC[C@@H](O)COP(=O)([O-])OCC[NH3+].CCCCC/C=C\C/C=C\C/C=C\C/C=C\CCCC(=O)[O-].[H+]
Status: approved, chemically balanced.
Specific form of: 1-acyl-2-(5Z,8Z,11Z,14Z)-eicosatetraenoyl-sn-glycero-3-phosphoethanolamine + H2O = a 1-acyl-sn-glycero-3-phosphoethanolamine + (5Z,8Z,11Z,14Z)-eicosatetraenoate + H(+) (RHEA:40647)

Enzymes curated in Swiss-Prot (6 proteins, 6 organisms):
- Mus musculus (Mouse): Abhd16a, Phosphatidylserine lipase ABHD16A (Q9Z1Q2; physiological direction left-to-right; experimental; PMID:25580854)
- Bos taurus (Bovine): ABHD16A, Phosphatidylserine lipase ABHD16A (Q1JPD2; by similarity)
- Homo sapiens (Human): ABHD16A, Phosphatidylserine lipase ABHD16A (O95870; by similarity)
- Macaca fascicularis (Crab-eating macaque) (Cynomolgus monkey): ABHD16A, Phosphatidylserine lipase ABHD16A (Q4R8P0; by similarity)
- Pongo abelii (Sumatran orangutan) (Pongo pygmaeus abelii): ABHD16A, Phosphatidylserine lipase ABHD16A (Q5R6S0; by similarity)
- Rattus norvegicus (Rat): Abhd16a, Phosphatidylserine lipase ABHD16A (Q6MG55; by similarity)

Literature: PMID:25580854
